RHEA:45352: 9,10-epoxyoctadecanoate + H2O = 9,10-dihydroxyoctadecanoate

Left side:
- 9,10-epoxyoctadecanoate: CHEBI:85195; formula C18H33O3, charge -1; SMILES CCCCCCCCC1OC1CCCCCCCC(=O)[O-]
- H2O [water]: CHEBI:15377; formula H2O, charge 0; SMILES O
Right side:
- 9,10-dihydroxyoctadecanoate [9,10-dihydroxystearate]: CHEBI:85197; formula C18H35O4, charge -1; SMILES CCCCCCCCC(O)C(O)CCCCCCCC(=O)[O-]
Reaction SMILES (left to right): CCCCCCCCC1OC1CCCCCCCC(=O)[O-].[H]O[H]>>CCCCCCCCC(O)C(O)CCCCCCCC(=O)[O-]
Status: approved, chemically balanced.
Gene Ontology function: GO:0004301 epoxide hydrolase activity
Specific form of: an epoxide + H2O = an ethanediol (RHEA:19037)

Enzymes curated in Swiss-Prot (3 proteins, 3 organisms):
- Homo sapiens (Human): EPHX3, Epoxide hydrolase 3 (Q9H6B9; physiological direction left-to-right; experimental; PMID:22798687)
- Mus musculus (Mouse): Ephx3, Epoxide hydrolase 3 (Q3V1F8; physiological direction left-to-right; by similarity)
- Xenopus tropicalis (Western clawed frog) (Silurana tropicalis): ephx3, Epoxide hydrolase 3 (Q0IIS3; physiological direction left-to-right; by similarity)

Literature: PMID:22798687, PMID:29472294
